2-hydroxy-dATP(4-) (Homo sapiens): relations recorded in HumanCyc
The pairs below are inferred automatically from reactions and complexes. Any citations are for those, not for the pair itself.

2-hydroxy-dATP(4-) is produced from dATP(4-); hydroxyl.
2-hydroxy-dATP(4-) is used to produce 2-hydroxy-dAMP(2-) [PMID 7782328, 10373420, 10536140, 11756418, 12857738, 15133035].